Candidate Homo sapiens genes, from OCR of the figure and alias matching: EGF

Caption: Oxidative inactivation of PTEN in nerve survival and regeneration. During neuronal injury, the NOX2-derived ROS concentration increases due to receptor kinase stimulation or extracellular vesicles released by macrophages. These ROS oxidize PTEN, leading to the activation of the PIP3/AKT signaling pathway, which promotes nerve regeneration. This mechanism can also promote self-renewal, proliferation, and differentiation in neuronal stem and progenitor cells. In the context of Alzheimer’s disease, the activation of the AKT pathway can downregulate GSK3β activity and the subsequent phosphorylation of the tau protein, providing neuroprotection
Paper: Redox Regulation of PTEN by Reactive Oxygen Species: Its Role in Physiological Processes. Vu Hoang Trinh, et al. Antioxidants (Basel). 2024 Feb;13(2). PMC10886030, F2
Pathway figure: Oxidative inactivation of PTEN in nerve survival and regeneration
